Increase, Oocyte apoptosis
Key event 1775, AOP-Wiki

Level of organisation: Cellular
Upstream events: Increase, DNA strand breaks; Increase, Oxidative DNA damage; Increase, Caspase transcription; Deposition of Ionizing Energy; Increase, DNA damage; Altered, Meiotic chromosome dynamics; Increase, Oxidative Stress
Downstream events: Decrease, Oogenesis; Decrease of egg production and cummulative fecundity; decreased, Fertility

Part of:
- Deposition of energy leading to population decline via DNA strand breaks and oocyte apoptosis (AOP 238, as key event)
- Deposition of energy leading to population decline via DNA oxidation and oocyte apoptosis (AOP 311, as key event)
- DNA methyltransferase inhibition leading to population decline (1) (AOP 336, as key event)
- DNA methyltransferase inhibition leading to population decline (3) (AOP 338, as key event)
- Deposition of ionizing energy leads to population decline via impaired meiosis (AOP 396, as key event)